Data on one enzyme class from the literature (BRENDA)
Natural substrates and products in Nostoc sp.: a 1-acyl-2-palmitoyl-[glycerolipid] + 2 reduced ferredoxin [iron-sulfur] cluster + O2 + 2 H+ -> a 1-acyl-2-palmitoleoyl-[glycerolipid] + 2 oxidized ferredoxin [iron-sulfur] cluster + 2 H2O [Chintalapati 2006]; 1-acyl-2-palmitoyl-[glycerolipid] + reduced ferredoxin [iron-sulfur] cluster + O2 + H+ -> 1-acyl-2-palmitoleoyl-[glycerolipid] + oxidized ferredoxin [iron-sulfur] cluster + H2O [Chintalapati 2007]
Expression in Nostoc sp.: the transcript of, desC, does not show any up- or down-regulation of the expression of the desaturase gene, up to 150 min after shifting the culture from 25°C to 10°C [Chintalapati 2007]
Subunits in Nostoc sp.: x * 33200, calculated from amino acid sequence [Chintalapati 2007]
Molecular weight in Nostoc sp.: 33200 Da (x * 33200, calculated from amino acid sequence) [Chintalapati 2007]
Cloning in Nostoc sp.: heterologous expression in Synechocystis sp. PCC 6803 [Chintalapati 2006]; expressed in Escherichia coli DH10B cells [Chintalapati 2007]
Natural substrates and products in Nostoc sp. 36: a 1-acyl-2-palmitoyl-[glycerolipid] + 2 reduced ferredoxin [iron-sulfur] cluster + O2 + 2 H+ -> a 1-acyl-2-palmitoleoyl-[glycerolipid] + 2 oxidized ferredoxin [iron-sulfur] cluster + 2 H2O [Machida 2016]
Cofactors in Nostoc sp. 36: Ferredoxin [Machida 2016]
Variants in Nostoc sp. 36: synthesis of cyclopropane fatty acids in the cyanobacterium Synechocystis sp. PCC 6803 by expressing the cyclopropane fatty acid synthase from Escherichia coli to produce fatty acids that are fluid and stable in response to oxidization. To increase the yield of cyclopropane fatty acids in vivo, the desC2 gene from Nostoc sp. is also expressed, expression of the desC2 gene for sn-2 specific DELTA9 desaturase positively affects growth at low temperatures, producing C16:1DELTA9 synthesis in the desA?/desD? strain, via promotion of various cellular processes, with the exceptions of photosynthesis and respiration [Machida 2016]
Cloning in Nostoc sp. 36: gene decC2, recombinant expression in Synechocystis sp. PCC 6803 in wild-type and desA-/des- mutant strains, coexpression with gene cfa, fatty acid compositions of total lipids from Synechocystis sp. wild-type and transformants, synthesis of C17:1cycloDELTA9 by coexpression of the cfa and desC2 genes in the wild-type and desA-/desD- strains of Synechocystis, cell growth, overview [Machida 2016]
Function in Desertifilum sp. IPPAS B-1220: metabolism (the enzyme is involved in fatty acid desaturation in metabolism, overview) [Sinetova 2017]
Cloning in Desertifilum sp. IPPAS B-1220: gene desC2, DNA and amino acid sequence determination, phylogenetic analysis [Sinetova 2017]

Enzyme: EC 1.14.19.27: sn-2 palmitoyl-lipid 9-desaturase.
Synonyms: DELTA9 acyl-lipid desaturase, DesC2
MetaCyc pathways: palmitoleate biosynthesis III (cyanobacteria)
Protein in Nostoc sp.: desC2 (Q704E9) [Chintalapati 2006, Chintalapati 2007]
Names used in Nostoc sp.: DELTA9 acyl-lipid desaturase [Chintalapati 2006]; DesC2 [Chintalapati 2006, Chintalapati 2007]
Protein in Nostoc sp. 36: desC2 (Q704E9) [Machida 2016]
Names used in Nostoc sp. 36: Cfa [Machida 2016]; DesC2 [Machida 2016]; sn-2 specific DELTA9 desaturase [Machida 2016]
Protein in Desertifilum sp. IPPAS B-1220: A0A1E5QDB9 [Sinetova 2017]
Names used in Desertifilum sp. IPPAS B-1220: BH720_24450 [Sinetova 2017]; DELTA9-desaturase [Sinetova 2017]; DesC2 [Sinetova 2017]; DesC2 DELTA9, sn-2 [Sinetova 2017]

References:
[Chintalapati 2006] Chintalapati, S.; Prakash, J.S.; Gupta, P.; Ohtani, S.; Suzuki, I.; Sakamoto, T.; Murata, N.; Shivaji, S. A novel DELTA9 acyl-lipid desaturase, DesC2, from cyanobacteria acts on fatty acids esterified to the sn-2 position of glycerolipids (2006), Biochem. J., 398, 207-214.
[Chintalapati 2007] Chintalapati, S.; Prakash, J.S.; Singh, A.K.; Ohtani, S.; Suzuki, I.; Murata, N.; Shivaji, S. Desaturase genes in a psychrotolerant Nostoc sp. are constitutively expressed at low temperature (2007), Biochem. Biophys. Res. Commun., 362, 81-87.
[Machida 2016] Machida, S.; Shiraiwa, Y.; Suzuki, I. Construction of a cyanobacterium synthesizing cyclopropane fatty acids (2016), Biochim. Biophys. Acta, 1861, 980-987 .
[Sinetova 2017] Sinetova, M.A.; Bolatkhan, K.; Sidorov, R.A.; Mironov, K.S.; Skrypnik, A.N.; Kupriyanova, E.V.; Zayadan, B.K.; Shumskaya, M.; Los, D.A. Polyphasic characterization of the thermotolerant cyanobacterium Desertifilum sp. strain IPPAS B-1220 (2017), FEMS Microbiol. Lett., 364, doi: 10.1093/femsle/fnx027 .